Melittin (gene MELT, UniProt P59262, HMDBP13937); also called MEL, MLT

Organism: Vespula maculifrons
Specific function: Main toxin of bee venom with strong hemolytic activity and antimicrobial activity. It has enhancing effects on bee venom phospholipase A2 activity. This amphipathic toxin binds to negatively charged membrane surface and forms pore by inserting into lipid bilayers inducing the leakage of ions and molecules and the enhancement of permeability that ultimately leads to cell lysis. It acts as a voltage-gated pore with higher selectivity for anions over cations. The ion conductance has been shown to be voltage-dependent. Self-association of melittin in membranes is promoted by high ionic strength, but not by the presence of negatively charged lipids. In vivo, intradermal injection into healthy human volunteers produce sharp pain sensation and an inflammatory response. It produces pain by activating primary nociceptor cells directly and indirectly due to its ability to activate plasma membrane phospholipase A2 and its pore-forming activity.
Domains: Melittin (PF01372)

Gene Ontology:
Biological process: ion transport; hemolysis in other organism
Cellular component: other organism cell membrane; extracellular region; pore complex
Molecular function: toxin activity; porin activity; protein kinase inhibitor activity

References:
PMID 12939801